Pdzd11 (PDZ domain containing 11)
Mus musculus, PhosphoSitePlus regulatory sites

Protein type: Adaptor/scaffold
UniProt: Q9CZG9

Modified sites with a known effect (2):
- Y7 phosphorylation: _MDNRIPyDDYPVVF | function: molecular association, regulation | protein binding: SERCA2 (induced); DECR1 (induced); S100A4 (induced); MYH3 (induced); MRLC2 (induced) | PMID 18268350
- Y10 phosphorylation: NRIPYDDyPVVFLPA | function: molecular association, regulation | protein binding: DECR1 (induced); ACAA2 (induced); TCERG1 (induced) | PMID 18268350
